Compound: N4-(Acetyl-beta-D-glucosaminyl)asparagine
KEGG compound C04540
Also called: N4-(beta-N-Acetyl-D-glucosaminyl)-L-asparagine; 1-beta-Aspartyl-N-acetyl-D-glucosaminylamine

## Properties
- Formula: C12H21N3O8
- Exact mass: 335.1329
- Mol weight: 335.31

## Reactions
- N4-(Acetyl-beta-D-glucosaminyl)asparagine + H2O <=> N-Acetyl-D-glucosamine + L-Asparagine (R01266, EC 3.2.2.11)
- N4-(Acetyl-beta-D-glucosaminyl)asparagine + H2O <=> N-Acetyl-beta-D-glucosaminylamine + L-Aspartate (R03421, EC 3.5.1.26)

## Cross-references
- PubChem: 7146
- ChEBI: 17261
- J-GLOBAL: J37.492J
